# L-glutamate metabolism (PW000789)

Organism: Escherichia coli K-12 MG1655
Source: ECMDB

## Proteins
Aerobic C4-dicarboxylate transport protein (dctA, b3528, P0A830); Anaerobic C4-dicarboxylate transporter dcuA (dcuA, b4138, P0ABN5); Anaerobic C4-dicarboxylate transporter dcuB (dcuB, Z5725, P0ABP1); Anaerobic C4-dicarboxylate transporter dcuC (dcuC, Z0766, P0ABP4); Aspartate aminotransferase (aspC, b0928, P00509); Aspartate ammonia-lyase (aspA, b4139, P0AC38); Glutamate decarboxylase alpha (gadA, b3517, P69908); Glutamate decarboxylase beta (gadB, b1493, P69910); Glutamate synthase [NADPH] large chain (gltB, b3212, P09831); Glutamate synthase [NADPH] small chain (gltD, b3213, P09832); Glutamate/aspartate periplasmic-binding protein (gltI, b0655, P37902); Glutamate/aspartate transport ATP-binding protein gltL (gltL, b0652, P0AAG3); Glutamate/aspartate transport system permease protein gltJ (gltJ, b0654, P0AER3); Glutamate/aspartate transport system permease protein gltK (gltK, b0653, P0AER5); Glutaminase 1 (glsA1, b0485, P77454); Glutaminase 2 (glsA2, b1524, P0A6W0); Glutamine synthetase (glnA, b3870, P0A9C5); Glutamine transport ATP-binding protein glnQ (glnQ, b0809, P10346); Glutamine transport system permease protein glnP (glnP, b0810, P0AEQ6); Glutamine-binding periplasmic protein (glnH, b0811, P0AEQ3); NADP-specific glutamate dehydrogenase (gdhA, b1761, P00370); Proton glutamate symport protein (gltP, b4077, P21345); Putative sulfate transporter ychM (ychM, b1206, P0AFR2); Sodium/glutamate symport carrier protein (gltS, b3653, P0AER8)

## Metabolites
4-(Glutamylamino) butanoate; ADP; Adenosine triphosphate; Ammonia; Ammonium; Carbon dioxide; Fumaric acid; Glutaric acid; Hydrogen ion; L-Aspartic acid; L-Glutamate; L-Glutamine; NADP; NADPH; Oxalacetic acid; Oxoglutaric acid; Phosphate; Sodium; Succinic acid; Water

## Reactions of these enzymes among the pathway's metabolites
1. L-Aspartic acid + Adenosine triphosphate + Water => Adenosine diphosphate + Phosphate + Hydrogen ion + L-Aspartic acid + ADP; enzyme: Glutamate/aspartate periplasmic-binding protein (gltI), Glutamate/aspartate transport ATP-binding protein gltL (gltL), Glutamate/aspartate transport system permease protein gltJ (gltJ), Glutamate/aspartate transport system permease protein gltK (gltK)
2. L-Aspartic acid => Fumaric acid + Ammonium (PMID 21988831); enzyme: Aspartate ammonia-lyase (aspA)
3. L-Aspartic acid => Fumaric acid + Ammonia (PMID 22102590); enzyme: Aspartate ammonia-lyase (aspA)
4. Adenosine triphosphate + L-Glutamine + Ammonia => Adenosine diphosphate + Phosphate + L-Glutamine; enzyme: Glutamine synthetase (glnA)
5. L-Glutamine + Adenosine triphosphate + Water => Adenosine diphosphate + Phosphate + Hydrogen ion + L-Glutamine + ADP; enzyme: Glutamine transport ATP-binding protein glnQ (glnQ), Glutamine transport system permease protein glnP (glnP), Glutamine-binding periplasmic protein (glnH)
6. L-Glutamine + Water => L-Glutamate + Ammonia (R00256; PMID 22102590); enzyme: Glutaminase 1 (glsA1), Glutaminase 2 (glsA2)